RHEA:42596: (5Z,8Z,11Z,14Z)-eicosatetraenoate + 2 O2 = prostaglandin G2

Left side:
- (5Z,8Z,11Z,14Z)-eicosatetraenoate [arachidonate]: CHEBI:32395; formula C20H31O2, charge -1; SMILES CCCCC/C=C\C/C=C\C/C=C\C/C=C\CCCC(=O)[O-]
- 2 x O2 [dioxygen]: CHEBI:15379; formula O2, charge 0; SMILES O=O
Right side:
- prostaglandin G2 [prostaglandin G2(1−)]: CHEBI:82629; formula C20H31O6, charge -1; SMILES CCCCC[C@@H](/C=C/[C@@H]1[C@@H](C/C=C\CCCC(=O)[O-])[C@@H]2C[C@H]1OO2)OO
Reaction SMILES (left to right): CCCCC/C=C\C/C=C\C/C=C\C/C=C\CCCC(=O)[O-].O=O.O=O>>CCCCC[C@@H](/C=C/[C@@H]1[C@@H](C/C=C\CCCC(=O)[O-])[C@@H]2C[C@H]1OO2)OO
Status: approved, chemically balanced.
Cross-references: Reactome R-HSA-140355.3; Reactome R-HSA-2309787.3

Enzymes curated in Swiss-Prot (16 proteins, 10 organisms):
- Homo sapiens (Human): PTGS1, Prostaglandin G/H synthase 1 (P23219; physiological direction left-to-right; experimental; PMID:7947975); PTGS2, Prostaglandin G/H synthase 2 (P35354; physiological direction left-to-right; experimental; PMID:22942274, PMID:7592599, PMID:7947975, PMID:9261177)
- Mus musculus (Mouse): Ptgs1, Prostaglandin G/H synthase 1 (P22437; physiological direction left-to-right; by similarity); Ptgs2, Prostaglandin G/H synthase 2 (Q05769; physiological direction left-to-right; experimental; PMID:12244105, PMID:22942274)
- Ovis aries (Sheep): PTGS1, Prostaglandin G/H synthase 1 (P05979; physiological direction left-to-right; experimental; PMID:7947975); PTGS2, Prostaglandin G/H synthase 2 (P79208; physiological direction left-to-right; experimental; PMID:10438452)
- Bos taurus (Bovine): PTGS1, Prostaglandin G/H synthase 1 (O62664; physiological direction left-to-right; by similarity); PTGS2, Prostaglandin G/H synthase 2 (O62698; physiological direction left-to-right; by similarity)
- Canis lupus familiaris (Dog) (Canis familiaris): PTGS1, Prostaglandin G/H synthase 1 (Q8HZR1; physiological direction left-to-right; by similarity)
- Cavia porcellus (Guinea pig): PTGS2, Prostaglandin G/H synthase 2 (P70682; physiological direction left-to-right; by similarity)
- Equus caballus (Horse): PTGS2, Prostaglandin G/H synthase 2 (O19183; physiological direction left-to-right; by similarity)
- Neogale vison (American mink) (Mustela vison): PTGS2, Prostaglandin G/H synthase 2 (O62725; physiological direction left-to-right; by similarity)
- Oryctolagus cuniculus (Rabbit): PTGS2, Prostaglandin G/H synthase 2 (O02768; physiological direction left-to-right; by similarity); PTGS1, Prostaglandin G/H synthase 1 (O97554; physiological direction left-to-right; by similarity)
- Rattus norvegicus (Rat): Ptgs2, Prostaglandin G/H synthase 2 (P35355; physiological direction left-to-right; by similarity); Ptgs1, Prostaglandin G/H synthase 1 (Q63921; physiological direction left-to-right; by similarity)

Literature: PMID:22942274, PMID:7947975, PMID:7592599, PMID:12244105
